Organism: Escherichia coli O45:K1 (strain S88 / ExPEC)

Sub-pathway: CoA from (R)-pantothenate
Step 1 of 5: Pantothenate kinase, gene coaA (ECS88_4438), UniProt B7MIW5, EC 2.7.1.33
  (R)-pantothenate + ATP = (R)-4'-phosphopantothenate + ADP + H(+) [RHEA:16373]
  Location: Cytoplasm
  Evidence for the pathway: by sequence model
Step 4 of 5: Phosphopantetheine adenylyltransferase, gene coaD (ECS88_4048), UniProt B7MFJ5, EC 2.7.7.3
  (R)-4'-phosphopantetheine + ATP + H(+) = 3'-dephospho-CoA + diphosphate [RHEA:19801]
  Cofactors: Mg(2+)
  Location: Cytoplasm
  Evidence for the pathway: by sequence model

Pathway: coenzyme A biosynthesis (cofactor biosynthesis) in Escherichia coli O45:K1 (strain S88 / ExPEC).
